Catechin
Drosophila melanogaster, Comparative Toxicogenomics Database, MeSH D002392

Interactions in context:
- [epigallocatechin gallate co-treated with gallocatechol co-treated with epicatechin gallate co-treated with Catechin co-treated with CAT protein] results in decreased susceptibility to Hydrogen Peroxide (PMID 17440995)
- [epigallocatechin gallate co-treated with gallocatechol co-treated with epicatechin gallate co-treated with Catechin co-treated with CAT protein] results in decreased susceptibility to Paraquat (PMID 17440995)
- [epigallocatechin gallate co-treated with gallocatechol co-treated with epicatechin gallate co-treated with Catechin] results in increased activity of CAT protein (PMID 17440995)
- Catechin affects the reaction [PARK protein affects the susceptibility to Paraquat] (PMID 23046578)
- [epigallocatechin gallate co-treated with gallocatechol co-treated with epicatechin gallate co-treated with Catechin co-treated with SOD1 protein] results in decreased susceptibility to Hydrogen Peroxide (PMID 17440995)
- [epigallocatechin gallate co-treated with gallocatechol co-treated with epicatechin gallate co-treated with Catechin co-treated with SOD1 protein] results in decreased susceptibility to Paraquat (PMID 17440995)
- [epigallocatechin gallate co-treated with gallocatechol co-treated with epicatechin gallate co-treated with Catechin] results in increased activity of SOD1 protein (PMID 17440995)
- [epigallocatechin gallate co-treated with gallocatechol co-treated with epicatechin gallate co-treated with Catechin] results in increased activity of SOD2 protein (PMID 17440995)

Effects on cell and tissue processes:
- [Catechin affects the reaction [PARK protein affects the susceptibility to Paraquat]] which affects multicellular organismal locomotion (PMID 23046578)
